Regulon: MetR regulon
Species: Pseudomonas fluorescens Pf-5
Database: RegPrecise 3
Biological process: Methionine biosynthesis
Effector: Homocysteine
Regulator family: LysR
Regulator locus tag: PFL_4890
Regulog: MetR - Pseudomonadaceae
Regulator type: Transcription factor
Regulation mode: repressor (activator)
Size: 6 genes in 4 operons
Method: comparative genomics reconstruction; positions are relative to the first gene's start codon

Regulated operons:
- PF08908-metE2-PF01613. Sites: CATGAATGTGACTAAAG at -190 (score 4.4); GGTGAAATCAATTCATT at -169 (score 4.1). Genes: PF08908 (PFL_3510): Protein of unknown function DUF1852; metE2 (PFL_3511): Methionine synthase II, vitamin-B12 independent (EC 2.1.1.14); PF01613 (PFL_3512): Flavin reductase-like, FMN-binding.
- metH. Site: CATGAGCGATATTCATG at -96 (score 4.9). Genes: metH (PFL_3662): 5-methyltetrahydrofolate--homocysteine methyltransferase, B12-dependent (EC 2.1.1.13).
- metR. Sites: CATGAGACAAACTCAAC at -57 (score 5.2); CACAAAATTTACTCATG at -26 (score 3.8). Genes: metR (PFL_4890): Homocysteine-responsive transcriptional regulator of methionine metabolism, LysR family.
- metE. Site: AATGAGTTTGTCTCACC at -69 (score 4.8). Genes: metE (PFL_2404): 5-methyltetrahydropteroyltriglutamate--homocysteine methyltransferase (EC 2.1.1.14).
